MNXR180490: Histidinol Phosphatase

Reaction: L-histidinol + phosphate = Histidonol Phosphate + H2O
Not balanced or not checked.
EC numbers: 3.1.3.15 (histidinol-phosphatase)

The same reaction in each source database:
- ModelSEED rxn34000 (Histidinol Phosphatase; JM_Cre_388): H2O + Histidonol Phosphate = Phosphate + L-Histidinol
